PDC2 (SGD:S000002488)
Organism: Saccharomyces cerevisiae S288C
Type: Gene Ontology causal activity model

Annotated activities:
- PDC2 has RNA polymerase II cis-regulatory region sequence-specific DNA binding [PMID 22404710]
- PDC2 acts in positive regulation of transcription by RNA polymerase II [PMID 19013460, PMID 8264540]
- PDC2 acts in positive regulation of thiamine biosynthetic process [PMID 16850348]
- PDC2 acts in positive regulation of glycolytic fermentation to ethanol [PMID 8264540]
Other statements:
- PDC2 (active in nucleus) [PMID 42388010]
- PDC2 (located in nucleus) [PMID 22404710]